Automatic matches of the figure's words to Homo sapiens gene names (unchecked): PIK3CA, PIK3CB, PIK3CD, PIK3CG, PIK3R3, PIK3R4, PIK3R5, PIK3R6, PIK3R1, PIK3R2, MAPKAP1, MTOR, RICTOR, MLST8, AKT1, AKT2, AKT3, RPTOR, ANXA6, UBASH3B, RPS6KB1

Caption: Schematic illustration of human disk intracellular PI3K/Akt/mTOR signaling pathway. The mTOR is a serine/threonine kinase that integrates nutrient signals to promote drive cell growth and division. It operates within the following two primary complexes: mTORC1 and mTORC2, which include RAPTOR and RICTOR, respectively. The downstream effectors of mTORC1, such as p70/S6K, are involved in controlling cell proliferation, mRNA translation, and protein synthesis, also associated with senescence and matrix catabolism. Autophagy is tightly suppressed by mTORC1 as well. The regulation of mTORC1 is mediated by the upstream class-I PI3K, with Akt serving as a crucial pro-survival mediator that prevents apoptosis. Furthermore, the negative feedback loop between p70/S6K and the class-I PI3K exists. To analyze the cascade-dependent functions of PI3K/Akt/mTOR signaling, gene suppression was performed using both siRNA-mediated RNAi-based and CRISPR–Cas9-based methods to target mTOR for both mTORC1 and mTORC2, RAPTOR for mTORC1, and RICTOR for mTORC2
Paper: Gene-Silencing Therapeutic Approaches Targeting PI3K/Akt/mTOR Signaling in Degenerative Intervertebral Disk Cells: An In Vitro Comparative Study Between RNA Interference and CRISPR–Cas9. Masao Ryu, et al. Cells. 2024 Dec;13(23). PMC11640589, F1
Pathway figure: Human disk intracellular PI3K/Akt/mTOR signaling pathway
